Organism: Homo sapiens
Source: CollecTRI2
Regulator class: candidate transcription cofactor
Content: signed links from curated resources and from text mining of abstracts (ExTRI2); counts in brackets are statements of an increase or a decrease

Activated targets (2):
- KEAP1 (kelch like ECH associated protein 1): ExTRI2; PMID 31785531
- MTOR (mechanistic target of rapamycin kinase): ExTRI2; PMID 33894417

Repressed targets (9):
- BBC3 (BCL2 binding component 3): ExTRI2; PMID 31190896
- ZNF185 (zinc finger protein 185 with LIM domain): ExTRI2; PMID 32565799
- TP53 (tumor protein p53): ExTRI2 (0 up, 2 down); PMID 31190896, 29143558
- BAX (BCL2 associated X, apoptosis regulator): ExTRI2; PMID 31190896
- BCL2 (BCL2 apoptosis regulator): ExTRI2; PMID 31190896
- RPL5 (ribosomal protein L5): ExTRI2; PMID 29143558
- AKT1 (AKT serine/threonine kinase 1): ExTRI2; PMID 26676747
- RPL11 (ribosomal protein L11): ExTRI2; PMID 29143558
- SMAD4 (SMAD family member 4): ExTRI2; PMID 32565799

Regulator: HEATR1 (HEAT repeat containing 1)
